Organism: Salmonella typhimurium (strain LT2 / SGSC1412 / ATCC 700720)

Member: Glycogen synthase, gene glgA (STM3535), UniProt P05416, EC 2.4.1.21
  [(1->4)-alpha-D-glucosyl](n) + ADP-alpha-D-glucose = [(1->4)-alpha-D-glucosyl](n+1) + ADP + H(+) [RHEA:18189]
  Function: Synthesizes alpha-1,4-glucan chains using ADP-glucose.
Member: 1,4-alpha-glucan branching enzyme GlgB, gene glgB (STM3538), UniProt Q8ZLG5, EC 2.4.1.18
  Transfers a segment of a (1->4)-alpha-D-glucan chain to a primary hydroxy group in a similar glucan chain.
  Evidence for the pathway: by sequence model
Member: Glucose-1-phosphate adenylyltransferase, gene glgC (STM3536), UniProt P05415, EC 2.7.7.27
  alpha-D-glucose 1-phosphate + ATP + H(+) = ADP-alpha-D-glucose + diphosphate [RHEA:12120]
  Regulation: Allosterically activated by fructose-1,6-bisphosphate (F16BP) and inhibited by AMP.
  Evidence for the pathway: by sequence model

Pathway: glycogen biosynthesis (glycan biosynthesis) in Salmonella typhimurium (strain LT2 / SGSC1412 / ATCC 700720).
